# Melitracen hydrochloride (JAN/USAN)
KEGG drug D01110

[Properties]
- Formula: C21H25N. HCl
- Exact mass: 327.1754
- Mol weight: 327.89

[Efficacy]
- Antidepressant

[Class]
- Neuropsychiatric agent
- DG01730  Non-selective monoamine reuptake inhibitor
- DG01728  Tricyclic antidepressant

[Classification]
- Anatomical Therapeutic Chemical (ATC) classification > N NERVOUS SYSTEM > N06 PSYCHOANALEPTICS > N06A ANTIDEPRESSANTS > N06AA Non-selective monoamine reuptake inhibitors > N06AA14 Melitracen
- Drug groups > Neuropsychiatric agent > DG01730  Non-selective monoamine reuptake inhibitor > DG00938  Melitracen
- Drug groups > Neuropsychiatric agent > DG01728  Tricyclic antidepressant > DG00938  Melitracen

[Comment]
- ATC code: N06AA14
- Chemical structure group: DG00938

[Cross-references]
- CAS: 10563-70-9
- PubChem: 7848173
- ChEBI: 31815
- LigandBox: D01110
- J-GLOBAL: J369.070I
